# STING1 mutation
KEGG variant 340061v1, Homo sapiens
Type: Gain of function
Gene: STING1  stimulator of interferon genes protein isoform 1

## Variations
- mutations; OmimVar: 612374

## Networks
- CGAS-STING signaling (nt06520)

## Diseases
- STING-associated vasculopathy with onset in infancy (H01746)

## References
- Masumoto J et al. Molecular biology of autoinflammatory diseases. Inflamm Regen 41:33 (2021) PMID:34635190
